Peptidoglycan biosynthesis in Acinetobacter baumannii (strain AB307-0294)

Class: Cell wall biogenesis

Member: D-alanine--D-alanine ligase, gene ddl (ABBFA_000147), UniProt B7GV75, EC 6.3.2.4
  2 D-alanine + ATP = D-alanyl-D-alanine + ADP + phosphate + H(+) [RHEA:11224]
  Cofactors: Mg(2+), Mn(2+)
  Location: Cytoplasm
  Evidence for the pathway: by sequence model
Member: Biosynthetic peptidoglycan transglycosylase, gene mtgA (ABBFA_002621), UniProt B7GXW9, EC 2.4.99.28
  [GlcNAc-(1->4)-Mur2Ac(oyl-L-Ala-gamma-D-Glu-L-Lys-D-Ala-D-Ala)](n)-di-trans,octa-cis-undecaprenyl diphosphate + beta-D-GlcNAc-(1->4)-Mur2Ac(oyl-L-Ala-gamma-D-Glu-L-Lys-D-Ala-D-Ala)-di-trans,octa-cis-undecaprenyl diphosphate = [GlcNAc-(1->4)-Mur2Ac(oyl-L-Ala-gamma-D-Glu-L-Lys-D-Ala-D-Ala)](n+1)-di-trans,octa-cis-undecaprenyl diphosphate + di-trans,octa-cis-undecaprenyl diphosphate + H(+) [RHEA:23708]
  Location: Cell inner membrane; Single-pass membrane protein
  Function: Peptidoglycan polymerase that catalyzes glycan chain elongation from lipid-linked precursors.
  Evidence for the pathway: by sequence model
Member: UDP-N-acetylmuramate--L-alanine ligase, gene murC (ABBFA_000146), UniProt B7GV74, EC 6.3.2.8
  UDP-N-acetyl-alpha-D-muramate + L-alanine + ATP = UDP-N-acetyl-alpha-D-muramoyl-L-alanine + ADP + phosphate + H(+) [RHEA:23372]
  Location: Cytoplasm
  Function: Cell wall formation.
  Evidence for the pathway: by sequence model
Member: UDP-N-acetylmuramoylalanine--D-glutamate ligase, gene murD (ABBFA_003287), UniProt B7H1N2, EC 6.3.2.9
  UDP-N-acetyl-alpha-D-muramoyl-L-alanine + D-glutamate + ATP = UDP-N-acetyl-alpha-D-muramoyl-L-alanyl-D-glutamate + ADP + phosphate + H(+) [RHEA:16429]
  Location: Cytoplasm
  Evidence for the pathway: by sequence model
Member: UDP-N-acetylglucosamine--N-acetylmuramyl-(pentapeptide) pyrophosphoryl-undecaprenol N-acetylglucosamine transferase, gene murG (ABBFA_000145), UniProt B7GV73, EC 2.4.1.227
  di-trans,octa-cis-undecaprenyl diphospho-N-acetyl-alpha-D-muramoyl-L-alanyl-D-glutamyl-meso-2,6-diaminopimeloyl-D-alanyl-D-alanine + UDP-N-acetyl-alpha-D-glucosamine = di-trans,octa-cis-undecaprenyl diphospho-[N-acetyl-alpha-D-glucosaminyl-(1->4)]-N-acetyl-alpha-D-muramoyl-L-alanyl-D-glutamyl-meso-2,6-diaminopimeloyl-D-alanyl-D-alanine + UDP + H(+) [RHEA:31227]
  Location: Cell inner membrane; Peripheral membrane protein; Cytoplasmic side
  Evidence for the pathway: by sequence model
